1,2,3,5-tetrachlorobenzene
Homo sapiens, Comparative Toxicogenomics Database, MeSH C030387

Interactions in context:
- CYP2E1 protein results in increased metabolism of 1,2,3,5-tetrachlorobenzene (PMID 7747284)
- CYP2E1 protein results in increased oxidation of 1,2,3,5-tetrachlorobenzene (PMID 7747284)
- CYP3A4 protein results in increased oxidation of 1,2,3,5-tetrachlorobenzene (PMID 7747284)
